# Greig cephalopolysyndactyly syndrome
KEGG disease H02161
Category: Congenital malformation

Greig cephalopolysyndactyly syndrome (GCPS) is a multiple congenital anomaly syndrome. The clinical findings include hypertelorism, macrocephaly with frontal bossing, and polysyndactyly. GCPS is caused by loss of function mutations in the GLI3 transcription factor gene and is inherited in an autosomal dominant pattern.

Genes
  GLI3 (GLI family zinc finger 3)

Pathways
  Hedgehog signaling pathway (hsa04340)

Networks
  HH signaling (nt06501)

Classification
  Human diseases in ICD-11 classification > 20 Developmental anomalies > Multiple developmental anomalies or syndromes > LD26  Syndromes with limb anomalies as a major feature
  Pathway-based classification of diseases > Signal transduction > nt06501  HH signaling

Cross-references
  ICD-11: LD26.2
  MeSH: C537300
  OMIM: 175700

References
  Biesecker LG. The Greig cephalopolysyndactyly syndrome. Orphanet J Rare Dis 3:10 (2008) doi:10.1186/1750-1172-3-10
  Elson E et al. De novo GLI3 mutation in acrocallosal syndrome: broadening the phenotypic spectrum of GLI3 defects and overlap with murine models. J Med Genet 39:804-6 (2002) doi:10.1136/jmg.39.11.804
  Johnston JJ et al. Molecular and clinical analyses of Greig cephalopolysyndactyly and Pallister-Hall syndromes: robust phenotype prediction from the type and position of GLI3 mutations. Am J Hum Genet 76:609-22 (2005) doi:10.1086/429346
